Causal activity model. Organism: Danio rerio.

1. activity of park7 [mutant phenotype: PMID 32859696]
   is causally upstream of or within dopaminergic neuron differentiation [mutant phenotype: PMID 32859696]
2. activity of park7 [mutant phenotype: PMID 32859696]
   is causally upstream of or within swimming behavior [mutant phenotype: PMID 32859696]
3. activity of pink1 [mutant phenotype: PMID 32859696]
   is causally upstream of or within swimming behavior [mutant phenotype: PMID 32859696]
4. activity of pink1 [mutant phenotype: PMID 32859696]
   is causally upstream of or within dopaminergic neuron differentiation [mutant phenotype: PMID 32859696]

Gene products: park7, pink1

Model: Swimming behavior enabled by park7 and pink1 Drer